SUMO2: pathway-derived functional interactions
Reactome functional interaction network. Organism: Homo sapiens.

SUMO2 acts on [activation] NR3C1.
SUMO2 acts on [catalysis, shared input] BLM, NOP58, NPM1, RARA, RPA1, TDG.
SUMO2 acts on and is acted on by [catalysis, shared input] MDC1.
SUMO2 is acted on by [catalysis, same complex, shared input] SAE1, UBA2, UBE2I.
SUMO2 is acted on by [catalysis, shared input] ABRAXAS1, ATM, BABAM1, BABAM2, BARD1, BRCA1, BRCC3, H2AX, H3-3A, H3-4, H3C1, H3C15, H4C1, HDAC4, HERC2, KAT5, MRE11, NBN, NSD2, PIAS4, RAD50, RANBP2, RNF168, RNF8, TP53BP1, TRIM28, UBE2N, UBE2V2, UIMC1, ZNF74, ZNF93.
SUMO2 is acted on by [catalysis] AAAS, BMI1, CBX2, CBX4, CBX8, CDKN2A, MDM2, NDC1, NUP107, NUP133, NUP153, NUP155, NUP160, NUP188, NUP205, NUP210, NUP214, NUP35, NUP37, NUP42, NUP43, NUP50, NUP54, NUP58, NUP62, NUP85, NUP88, NUP93, NUP98, PCGF2, PHC1, PHC2, PHC3, PIAS1, PIAS2, PIAS3, POM121, POM121C, RAE1, RANGAP1, RING1, RNF111, RNF2, SCMH1, SEC13, SEH1L, SENP1, SENP2, SENP5, TPR.
SUMO2 is functionally linked, without direction, to [predicted, same complex, shared input] SUMO3.
SUMO2 is functionally linked, without direction, to [same complex, shared input] CETN2, PARP1, RPS27A, SUMO1, UBA52, UBB, UBC, UBE2D1.
SUMO2 is functionally linked, without direction, to [same complex] CHD1L, CUL4A, CUL4B, DDB1, DDB2, ERCC2, ERCC3, GTF2H1, GTF2H2, GTF2H3, GTF2H4, GTF2H5, RAD23B, RBX1, XPA, XPC.
SUMO2 is functionally linked, without direction, to [shared input] AURKB, BIRC5, CDCA8, CTBP1, DDX5, HNRNPK, INCENP, L3MBTL2, MTA1, NR1H2, NR1H3, NR4A2, NR5A1, PML, RORA, SAFB, SATB1, SP100, SP3, TOP2A, TP53, VDR.